Curated chemical-gene interactions, Comparative Toxicogenomics Database
Organism: Homo sapiens

The compound results in increased expression of protein:
- F3 (PMID 25569083)

Interactions in context:
- the compound inhibits the reaction [CAPN1 protein results in increased degradation of and results in decreased expression of SMN2 protein] (PMID 30910806)
- the compound inhibits the reaction [CAPN1 protein results in increased degradation of and results in decreased expression of SMN2 protein alternative form] (PMID 30910806)
- the compound inhibits the reaction [CAPN7 protein results in increased degradation of and results in decreased expression of SMN2 protein] (PMID 30910806)
- the compound inhibits the reaction [CAPN7 protein results in increased degradation of and results in decreased expression of SMN2 protein alternative form] (PMID 30910806)
- the compound inhibits the reaction [CTSB protein results in increased degradation of and results in decreased expression of SMN2 protein] (PMID 30910806)
- the compound inhibits the reaction [CTSB protein results in increased degradation of and results in decreased expression of SMN2 protein alternative form] (PMID 30910806)
- the compound inhibits the reaction [CTSL protein results in increased degradation of and results in decreased expression of SMN2 protein] (PMID 30910806)
- the compound inhibits the reaction [CTSL protein results in increased degradation of and results in decreased expression of SMN2 protein alternative form] (PMID 30910806)
- the compound results in decreased degradation of and results in increased expression of SMN2 protein (PMID 30910806)
- the compound results in decreased degradation of and results in increased expression of SMN2 protein alternative form (PMID 30910806)

Effects on cell and tissue processes:
- the compound results in increased axonal transport of mitochondrion, in Spinal Cord, Motor Neurons, Cells, Cultured, Mitochondria (PMID 30910806)
- the compound affects mitochondrion morphogenesis, in Spinal Cord, Motor Neurons, Cells, Cultured, Mitochondria (PMID 30910806)

Compound: MDL 201053 (MeSH C057383)
